Pathway figure: Target protein pathway network
Paper: The Active Compounds of Yixin Ningshen Tablet and Their Potential Action Mechanism in Treating Coronary Heart Disease- A Network Pharmacology and Proteomics Approach. Xing Lv, et al. Evid Based Complement Alternat Med. 2020;2020:4912395. PMC7204378, F4
Possible Mus musculus genes, matched automatically to the figure's text: sc, da, Eh, cy

Caption: The target protein pathway network. The green ellipses refer to target proteins. The pink ellipses represent pathways, and the deeper the pink, the more the number of target proteins related with pathways.
